Pathway figure: MTOR-miR-143 signaling axis in the pathogenesis of AD
Paper: Rapamycin blocks the IL-13-induced deficiency of Epidermal Barrier Related Proteins via upregulation of miR-143 in HaCaT Keratinocytes. Qian-Nan Jia, et al. Int J Med Sci. 2020;17(14):2087-2094. PMC7484670, Figure 6
Automatic matches of the figure's words to Homo sapiens gene names (unchecked): IL13RA1, FLG, IVL

Caption: Proposed mechanism of mTOR-miR-143 signaling axis in the pathogenesis of AD. Activated mTOR signaling pathway by IL-13 could down-regulate the miR-143 expression and then block the down-regulation of IL-13Rα1 by miR-143, which results in the enhancement of IL-13 activity and suppression of epidermal barrier-related proteins. The above process could be reversed by rapamycin, which targets both mTORC1 and mTORC2, leading to up-regulation of epidermal barrier-related proteins.
